Possible Homo sapiens genes, matched automatically to the figure's text: CDH1, CCL20, CCR10, CCR6, ICAM1, CD69, CCR7, CD2, CD83, CCL21, CCL3, CCL4, CCL19, CCL27, TGFA, IGF1, NGF, E11S, VCAM1, CD34

Caption: Inflammatory pathway in psoriasis []. Working model for immunopathogenesis of psoriasis. Multiple stages are proposed for trafficking patterns of immunocytes, involving signals in which symptomless skin is converted into a psoriatic plaque. Key inflammatory events include intraepidermal trafficking by CD8+ T cells and neutrophils. Reproduced with permission from J Clin Invest (2004, 113:1664–1675). Copyright 2004, The American Society for Clinical Investigation
Paper: The importance of disease associations and concomitant therapy for the long-term management of psoriasis patients. Ulrich Mrowietz, et al. Arch Dermatol Res. 2007 Dec;298(7):309-319. PMC1705513, F1
Pathway figure: Inflammatory pathway in psoriasis
